LDHA (Homo sapiens): relations recorded in PathBank
The pairs below are inferred automatically from reactions and complexes. Any citations are for those, not for the pair itself.

LDHA catalyses a step that follows the step catalysed by BST1; ENPP1; GPD1; GPT [PMID 1931970, 2440048, 11276087, 11377399, 11863375, 15240094]; GPT2 [PMID 2440048, 11276087, 11377399, 11863375, 15240094]; HSD17B3; MTHFR; NPL [PMID 1996957, 2440048, 3435492, 11276087, 11377399, 16147865 and 4 more]; SDS [PMID 10108, 21765, 11276087, 12361482, 18342636]; UGDH.
LDHA catalyses a step that precedes the step catalysed by ATP6V1B1; BST1; ENPP1; GPD1; GPT [PMID 2440048, 11377399, 11863375, 15240094]; GPT2 [PMID 2440048, 11377399, 11863375, 15240094]; HSD17B3; MTHFR; NADK; NDUFS2; NDUFS3; NDUFS7; NOS3; NQO1; SDS; XDH.